Candidate Homo sapiens genes, from OCR of the figure and alias matching: CD27, LRRC26, ARHGAP21, BATF, HEXA, FUCA1, LITAF, GALNS, PMM2, GNS, APP, GNPTAB, ACR, IL4

Paper: PMC4427718
Pathway figure: Biological network capturing the immune response and the metabolism of glycosaminoglycan and sphingolipid revealed from Ingenuity Pathway Analysis® (IPA®)
